# Kynurenine 3-monooxygenase (KMO, UniProt O15229)

Organism: Homo sapiens
Cofactors: FAD
EC: 1.14.13.9

## Reactions catalysed
L-Kynurenine + NADPH + Oxygen => L-3-Hydroxykynurenine + NADP + Water
Serotonin + NADPH + Oxygen => 5-Hydroxyindoleacetaldehyde + NADP + Water
5-Hydroxykynurenamine + NADPH + Oxygen => 4,6-Dihydroxyquinoline + NADP + Water
Tryptamine + NADPH + Oxygen => Indoleacetaldehyde + NADP + Water
L-Kynurenine => Hydroxykynurenine

## Function
Catalyzes the hydroxylation of L-kynurenine (L-Kyn) to form 3-hydroxy-L-kynurenine (L-3OHKyn). Required for synthesis of quinolinic acid, a neurotoxic NMDA receptor antagonist and potential endogenous inhibitor of NMDA receptor signaling in axonal targeting, synaptogenesis and apoptosis during brain development. Quinolinic acid may also affect NMDA receptor signaling in pancreatic beta cells, osteoblasts, myocardial cells, and the gastrointestinal tract.